Organism: Homo sapiens
Type: enzyme
EC: 3.1.3.48
Location: Cytoplasm
General function: Involved in phosphatase activity
Specific function: Acts downstream of various receptor and cytoplasmic protein tyrosine kinases to participate in the signal transduction from the cell surface to the nucleus. Dephosphorylates ROCK2 at Tyr-722 resulting in stimulatation of its RhoA binding activity.
Domains: SH2 (PF00017), Y_phosphatase (PF00102)

## Reactions
Protein tyrosine phosphate + Water = protein tyrosine + Phosphate (experimental data)

## Pathways
Adipocytokine signaling pathway (map04920); Chronic myeloid leukemia (map05220); Epithelial cell signaling in Helicobacter pylori infection (map05120); Herpes simplex virus 1 infection (map05168); JAK-STAT signaling pathway (map04630); Leukocyte transendothelial migration (map04670); Natural killer cell mediated cytotoxicity (map04650); Neurotrophin signaling pathway (map04722); Proteoglycans in cancer (map05205); Renal cell carcinoma (map05211)

## Associated metabolites
Phosphate; Water

## Gene Ontology
Biological process: fibroblast growth factor receptor signaling pathway; negative regulation of insulin secretion; regulation of multicellular organism growth; axon guidance; organ growth; multicellular organismal reproductive process; activation of MAPK activity; glucose homeostasis; epidermal growth factor receptor signaling pathway; insulin receptor signaling pathway; nerve growth factor receptor signaling pathway; DNA damage checkpoint; triglyceride metabolic process; hormone metabolic process; leukocyte migration; blood coagulation; positive regulation of hormone secretion; type I interferon-mediated signaling pathway; T cell costimulation; regulation of type I interferon-mediated signaling pathway; regulation of protein export from nucleus; regulation of interferon-gamma-mediated signaling pathway; regulation of cell adhesion mediated by integrin; positive regulation of glucose import in response to insulin stimulus; negative regulation of growth hormone secretion; negative regulation of cortisol secretion; interferon-gamma-mediated signaling pathway; hormone-mediated signaling pathway; ephrin receptor signaling pathway
Cellular component: protein complex; mitochondrion; cytosol
Function: phosphoprotein phosphatase activity; protein tyrosine phosphatase activity; protein binding; phosphatase activity; phosphoric ester hydrolase activity; hydrolase activity; catalytic activity; hydrolase activity, acting on ester bonds; binding
Molecular function: SH3/SH2 adaptor activity; non-membrane spanning protein tyrosine phosphatase activity
Process: cellular metabolic process; phosphorus metabolic process; phosphate metabolic process; dephosphorylation; protein amino acid dephosphorylation; metabolic process

## References
PMID 14702039, PMID 15489334, PMID 15592455, PMID 19608861, PMID 19690332, PMID 19413330, PMID 18083107, PMID 17287340, PMID 15951569, PMID 19534553, PMID 16094384, PMID 17389395, PMID 11433379, PMID 11162587, PMID 11414741, PMID 14597715, PMID 18604210, PMID 18829466, PMID 1281790, PMID 1280823, PMID 8216283, PMID 7681589, PMID 7681217, PMID 8041791, PMID 8810330, PMID 9062191, PMID 10068651, PMID 10209036, PMID 10681522, PMID 11389028, PMID 16956752, PMID 17213291, PMID 19342684, PMID 9491886, PMID 19167335, PMID 20170098, PMID 11704759, PMID 11992261, PMID 12058348, PMID 12325025, PMID 12161469, PMID 12529711, PMID 12634870, PMID 12739139, PMID 14961557, PMID 12960218, PMID 12717436, PMID 15384080, PMID 15389709, PMID 15520399, PMID 15121796, PMID 15948193, PMID 15690106, PMID 16679933

Protein: Tyrosine-protein phosphatase non-receptor type 11 (gene PTPN11, UniProt Q06124, HMDBP08926, locus 12q24); also called PTP-1D, PTP-2C, Protein-tyrosine phosphatase 1D, Protein-tyrosine phosphatase 2C, SH-PTP2, SH-PTP3, SHP-2, Shp2